Pathway: XMP biosynthesis via de novo pathway
Organism: Thermoplasma acidophilum (strain ATCC 25905 / DSM 1728 / JCM 9062 / NBRC 15155 / AMRC-C165)

Class: Purine metabolism

Sub-pathway: XMP from IMP
Step 1 of 1: Inosine-5'-monophosphate dehydrogenase, gene guaB (Ta0219), UniProt Q9HLK8, EC 1.1.1.205
  IMP + NAD(+) + H2O = XMP + NADH + H(+) [RHEA:11708]
  Cofactors: K(+)
  Regulation: Mycophenolic acid (MPA) is a non-competitive inhibitor that prevents formation of the closed enzyme conformation by binding to the same site as the amobile flap. In contrast, mizoribine monophosphate (MZP) is a competitive inhibitor that induces the closed conformation. MPA is a potent inhibitor of mammalian IMPDHs but a poor inhibitor of the bacterial enzymes. MZP is a more potent inhibitor of bacterial IMPDH.
  Function: Catalyzes the conversion of inosine 5'-phosphate (IMP) to xanthosine 5'-phosphate (XMP), the first committed and rate-limiting step in the de novo synthesis of guanine nucleotides, and therefore plays an important role in the regulation of cell growth.
  Evidence for the pathway: by sequence model
